PDE1C (Homo sapiens): relations recorded in KEGG
Pathway Commons derived these pairs by rule from the database's reactions. Any PMIDs belong to those reactions, and may not test the pair.

PDE1C catalyses a step that precedes the step catalysed by ACSL4 [PMID 8884271, 9210593, 9419816, 10725373, 10872825, 10906126 and 14 more]; ACSM5; ACSS2; ADPGK; ASNS; ASS1; CARNS1; FBP1; HLCS; LIPT1; NADSYN1; PPCS; SEPHS1; SLC27A5.